formaldehyde oxidation VI (H4MPT pathway)

6 reactions in ModelSEED biochemistry, ordered through shared intermediates.

1. 5,10-Methenyltetrahydromethanopterin 10-hydrolase (decyclizing) (rxn02480): H2O + 5,10-Methenyltetrahydromethanopterin <=> H+ + 5-Formyl-H4MPT. EC 3.5.4.27
2. RXN-2884.c (rxn23815): H2O + 5-Formyl-H4MPT => Formate + H+ + H4MPT
3. R08058 (rxn07847): Formaldehyde + H4MPT <=> H2O + 5,10-Methylenetetrahydromethanopterin. EC 4.2.1.147, 4.3.-.-
4. R08059 (rxn07848): NADP + 5,10-Methylenetetrahydromethanopterin <=> NADPH + 5,10-Methenyltetrahydromethanopterin. EC 1.5.1.-
5. RXN-2883.c.metaexp.NAD_NADH (rxn37236): NAD + 5,10-Methylenetetrahydromethanopterin <=> NADH + 5,10-Methenyltetrahydromethanopterin. EC 1.5.1.-
6. RXN-2883.c (rxn23813): 5,10-Methylenetetrahydromethanopterin + NAD-P-OR-NOP <=> 5,10-Methenyltetrahydromethanopterin + NADH-P-OR-NOP. EC 1.5.1.-

Classes: Formaldehyde Oxidation; C1 Compound Utilization and Assimilation; Degradation/Utilization/Assimilation

Contained in: superpathway of C1 compounds oxidation to CO2